D-glycero-D-manno-heptose 7-phosphate biosynthesis in Campylobacter jejuni subsp. jejuni serotype O:2 (strain ATCC 700819 / NCTC 11168)

Class: Carbohydrate biosynthesis

Sub-pathway: D-glycero-alpha-D-manno-heptose 7-phosphate and D-glycero-beta-D-manno-heptose 7-phosphate from sedoheptulose 7-phosphate
Step 1 of 1: Phosphoheptose isomerase 1, gene gmhA1 (Cj1149c), UniProt Q9PNE6, EC 5.3.1.28
  2 D-sedoheptulose 7-phosphate = D-glycero-alpha-D-manno-heptose 7-phosphate + D-glycero-beta-D-manno-heptose 7-phosphate [RHEA:27489]
  Cofactors: Zn(2+)
  Location: Cytoplasm
Step 1 of 1: Phosphoheptose isomerase 2, gene gmhA2 (Cj1424c), UniProt Q9PMN3, EC 5.3.1.28
  2 D-sedoheptulose 7-phosphate = D-glycero-alpha-D-manno-heptose 7-phosphate + D-glycero-beta-D-manno-heptose 7-phosphate [RHEA:27489] PMID:31449400
  Cofactors: Zn(2+)
  Location: Cytoplasm
  Function: Catalyzes the isomerization of sedoheptulose 7-phosphate in D-glycero-D-manno-heptose 7-phosphate. No activity with L-galacto-heptulose, L-galacto-heptulose 7-phosphate or D-manno-heptulose.
  Evidence for the pathway: experimental (PMID:31449400)
